Organism: Dictyoglomus thermophilum (strain ATCC 35947 / DSM 3960 / H-6-12)

Sub-pathway: UMP from orotate
Step 2 of 2: Orotidine 5'-phosphate decarboxylase, gene pyrF (DICTH_1461), UniProt B5YFH2, EC 4.1.1.23
  orotidine 5'-phosphate + H(+) = UMP + CO2 [RHEA:11596]
  Evidence for the pathway: by sequence model

Pathway: UMP biosynthesis via de novo pathway (pyrimidine metabolism) in Dictyoglomus thermophilum (strain ATCC 35947 / DSM 3960 / H-6-12).
